IL33: innate immunity interactions
Curated in InnateDB. Organism: Homo sapiens.

Cleavage reaction involving CASP1 and IL33 (protein cleavage; CASP1 as enzyme, IL33 as enzyme target). protease assay, PMID 19439663
Cleavage reaction involving CASP3 and IL33 (protein cleavage; CASP3 as enzyme, IL33 as enzyme target). protease assay, PMID 19559631
Cleavage reaction involving CMA1 and IL33 (protein cleavage; CMA1 as enzyme, IL33 as enzyme target). protease assay, PMID 25313073
Cleavage reaction involving GZMB and IL33 (protein cleavage; GZMB as enzyme, IL33 as enzyme target). protease assay, PMID 25313073
Cleavage reaction involving IL33 and CASP7 (protein cleavage; CASP7 as enzyme, IL33 as enzyme target). protease assay, PMID 19559631
Cleavage reaction involving IL33 and CTSG (protein cleavage; CTSG as enzyme, IL33 as enzyme target). protease assay, PMID 22307629; detection by mass spectrometry, PMID 22307629
Cleavage reaction involving IL33 and ELANE (protein cleavage; ELANE as enzyme, IL33 as enzyme target). protease assay, PMID 22307629; detection by mass spectrometry, PMID 22307629
Cleavage reaction involving IL33 and PRTN3 (protein cleavage; PRTN3 as enzyme, IL33 as enzyme target). protease assay, PMID 22307629; protease assay, PMID 22270365
Complex of 3 interactors (physical association). isothermal titration calorimetry, PMID 19836339; nuclear magnetic resonance, PMID 19836339; dynamic light scattering, PMID 18450470
IL1RL1 physically interacts with IL33 (physical interaction). x-ray crystallography, PMID 23980170; surface plasmon resonance, PMID 23980170; pull down, PMID 19439663
IL33 interacts with IL1RL1 (physical association). pull down, PMID 19559631; molecular sieving, PMID 19836339; nuclear magnetic resonance, PMID 19836339; coimmunoprecipitation, PMID 19439663; pull down, PMID 18450470
IL33 interacts with RELA (physical association). chromatin immunoprecipitation assay, endothelial cell, umbilical vein endothelial cell line, PMID 22708120